3,4-dihydroquinoxaline-2-carboxylate (cpd35145) in ModelSEED biochemistry

formula C9H8N2O2, charge 0, mass 175.166; SMILES OC(O)c1cnc2ccccc2n1; InChIKey HTDGOFUQHFBUQJ-UHFFFAOYSA-N

MetaCyc CPD-18547

Formed in:
- H+ + 3-[(2-aminophenyl)amino]-2-oxopropanoate => H2O + 3,4-dihydroquinoxaline-2-carboxylate (rxn43592)
Consumed in:
- Acceptor + 3,4-dihydroquinoxaline-2-carboxylate <=> Quinoxaline-2-carboxylic acid + Donor-H2 (rxn46419)